Glycerophospholipid metabolism in Lactococcus lactis subsp. lactis (strain IL1403) (Streptococcus lactis)

Class: Membrane lipid metabolism

Member: Glycerol-3-phosphate dehydrogenase [NAD(P)+], gene gpsA (LL1338), UniProt Q9CFX6, EC 1.1.1.94
  dihydroxyacetone phosphate + NADH + H(+) => sn-glycerol 3-phosphate + NAD(+) [RHEA:11092]
  dihydroxyacetone phosphate + NADPH + H(+) => sn-glycerol 3-phosphate + NADP(+) [RHEA:11096]
  Location: Cytoplasm
  Evidence for the pathway: by sequence model
